Glycolysis / Gluconeogenesis in Rothia mucilaginosa ATCC 25296
Subsystem of iRM23NL: Genome-scale metabolic model of Rothia mucilaginosa DSM20746 (BioModels MODEL2310240001), a genome-scale metabolic model of Rothia mucilaginosa ATCC 25296. It holds 9 reactions and 9 genes.

1. Alcohol dehydrogenase (ethanol), EC 1.1.1.1, 1.1.1.71
   Ethanol + NAD+ ⇌ Acetaldehyde + H+ + NADH  (cytosol)
   Genes: adhP

2. Alcohol dehydrogenase (ethanol, NADP), EC 1.1.1.1, 1.1.1.184, 1.1.1.2, 1.1.1.21, 1.1.1.71
   Ethanol + NADP+ ⇌ Acetaldehyde + H+ + NADPH  (cytosol)
   Genes: ROTMU0001_RS03010

3. Enolase, EC 4.2.1.11
   D-Glycerate 2-phosphate ⇌ H2O + Phosphoenolpyruvate  (cytosol)
   Genes: eno

4. Pyruvate kinase, EC 2.7.1.40
   ADP + H+ + Phosphoenolpyruvate → ATP + Pyruvate  (cytosol)
   Genes: fabF

5. L-lactate dehydrogenase, EC 1.1.1.27
   L-Lactate + NAD+ ⇌ H+ + NADH + Pyruvate  (cytosol)
   Genes: ROTMU0001_RS07830

6. Phosphoglycerate mutase, EC 5.4.2.1, 5.4.2.11, 5.4.2.12
   D-Glycerate 2-phosphate ⇌ 3-Phospho-D-glycerate  (cytosol)
   Genes: ROTMU0001_RS08870

7. Phosphoglycerate kinase, EC 2.7.2.3
   3-Phospho-D-glycerate + ATP ⇌ 3-Phospho-D-glyceroyl phosphate + ADP  (cytosol)
   Genes: ROTMU0001_RS08045

8. Glyceraldehyde-3-phosphate dehydrogenase, EC 1.2.1.12, 1.2.1.59
   Glyceraldehyde 3-phosphate + NAD+ + Phosphate ⇌ 3-Phospho-D-glyceroyl phosphate + H+ + NADH  (cytosol)
   Genes: gap or ROTMU0001_RS02480

9. Triose-phosphate isomerase, EC 5.3.1.1
   Dihydroxyacetone phosphate ⇌ Glyceraldehyde 3-phosphate  (cytosol)
   Genes: ROTMU0001_RS08045

Genes: adhP, ROTMU0001_RS03010, eno, gap, ROTMU0001_RS02480, ROTMU0001_RS07830, ROTMU0001_RS08045, ROTMU0001_RS08870, fabF